Terpenoid biosynthesis in Leucosceptrum canum (Hairy white-wand) (Clerodendron leucosceptrum)

Class: Secondary metabolite biosynthesis

Member: Geranylfarnesyl diphosphate synthase, chloroplastic, gene GFDPS, UniProt A0A0U3BRC5, EC 2.5.1.81
  isopentenyl diphosphate + (2E,6E,10E)-geranylgeranyl diphosphate => (2E,6E,10E,14E)-geranylfarnesyl diphosphate + diphosphate [RHEA:25694] PMID:26941091
  2 isopentenyl diphosphate + (2E,6E)-farnesyl diphosphate => (2E,6E,10E,14E)-geranylfarnesyl diphosphate + 2 diphosphate [RHEA:66852] PMID:26941091
  3 isopentenyl diphosphate + (2E)-geranyl diphosphate => (2E,6E,10E,14E)-geranylfarnesyl diphosphate + 3 diphosphate [RHEA:66856] PMID:26941091
  4 isopentenyl diphosphate + dimethylallyl diphosphate => (2E,6E,10E,14E)-geranylfarnesyl diphosphate + 4 diphosphate [RHEA:66860] PMID:26941091
  Cofactors: Mg(2+)
  Location: Plastid, chloroplast
  Function: Involved in the biosynthesis of leucosceptrane sesterterpenoids natural products, which are playing defensive roles toward herbivorus insects (e.g. Spodoptera exigua) (PubMed:26941091). Catalyzes the condensation of isopentenyl pyrophosphate (IDP) with the allylic pyrophosphates to yield geranylfarnesyl diphosphate (GFDP), the C(25) prenyl diphosphate precursor to all sesterterpenoids (PubMed:26941091). Geranylgeranyl diphosphate (GGPP) is the preferred substrate, however dimethylallyl diphosphate (DMADP), farnesyl diphosphate (FDP) and geranyl diphosphate (GDP) can also be used as allylic substrate (PubMed:26941091).
  Evidence for the pathway: curator inference (PMID:30468448)
